Reaction: O-adipoylcarnitine (MNXM1363585) [side 1] = O-adipoylcarnitine (MNXM1363585) [side 2]
Mass and charge balanced. Transport between compartments.

The same reaction in each source database:
- BiGG: Adipoyl carnitine; 5-Carboxypentanoyl carnitine [cytosol] = Adipoyl carnitine; 5-Carboxypentanoyl carnitine [peroxisome]
- BiGG: Adipoyl carnitine; 5-Carboxypentanoyl carnitine [extracellular] = Adipoyl carnitine; 5-Carboxypentanoyl carnitine [cytosol]
- BiGG: Adipoyl carnitine; 5-Carboxypentanoyl carnitine [model boundary] = Adipoyl carnitine; 5-Carboxypentanoyl carnitine [extracellular]

Names: Transport of adipoyl carnitine into cytosol; Transport of adipoyl carnitine into the extra cellular fluid; Exchange reaction for adipoyl carnitine

Source identifiers: BiGG C6DCCACT, BiGG C6DCe, BiGG EX_c6dc_e
MetaNetX MNXR96424
